A compound

[Properties]
- Formula: C13H8O2
- Exact mass: 196.0524
- Mol weight: 196.20

[Reactions]
- 3,4-Dihydroxy-3,4-dihydro-9-fluorenone <=> this compound + H2O (R05543)

[Pathways]
- Polycyclic aromatic hydrocarbon degradation (map00624)
- Microbial metabolism in diverse environments (map01120)

The compound described above: 4-Hydroxy-9-fluorenone
KEGG compound C07723

[Cross-references]
- CAS: 1986-00-1
- PubChem: 9925
- ChEBI: 27665
- J-GLOBAL: J49.651K
